Category: F-box and leucine rich repeat proteins
Organism: Homo sapiens
Source: HGNC, mainclass

Members (21):
- FBXL12, FBXL13, FBXL14, FBXL15, FBXL16, FBXL17, FBXL18, FBXL19, FBXL2, FBXL20, FBXL21P, FBXL22, FBXL3, FBXL4, FBXL5, FBXL6, FBXL7, FBXL8, KDM2A, KDM2B, SKP2